Ochratoxin A biosynthesis in an organism that the file does not name
Subsystem of OptFlux repository model iMA871, a genome-scale metabolic model of an organism that the file does not name. It holds 1 reaction and 1 gene.

1. Artificial reaction, chlor left out
   L-Phenylalanine_C9H11NO2 + Malonyl-COA_C24H38N7O19P3S + 4 Acetyl-CoA_C23H38N7O17P3S → Ochratoxin A_C20H18ClNO5 + 5 Coenzyme A_C21H36N7O16P3S  (cytoplasm)
   Genes: g44965